Reactions and enzymes of one metabolic pathway
- 1-piperideine-2-carboxylate/1-pyrroline-2-carboxylate reductase [NAD(P)H] (EC 1.5.1.1) [Homo sapiens CRYM; Mus musculus Crym; Arabidopsis thaliana SARD4]; 1-piperideine-2-carboxylate/1-pyrroline-2-carboxylate reductase (NADPH) (EC 1.5.1.21); thiomorpholine-carboxylate dehydrogenase (EC 1.5.1.25) [Homo sapiens CRYM; Mus musculus Crym]; 1-pyrroline-2-carboxylate reductase [NAD(P)H] (EC 1.5.1.49): L-proline + NADP+ = 1-pyrroline-2-carboxylate + NADPH + H+
   note: NAD+ (see R01246); natural substrates
   ids: KEGG R01249; MetaCyc PYRROLINE-2-CARBOXYLATE-REDUCTASE-RXN,RXN-16268; SABIO-RK 1469; BRENDA BR36888
- 1-piperideine-2-carboxylate/1-pyrroline-2-carboxylate reductase [NAD(P)H] (EC 1.5.1.1) [Homo sapiens CRYM; Mus musculus Crym; Arabidopsis thaliana SARD4]; 1-pyrroline-2-carboxylate reductase [NAD(P)H] (EC 1.5.1.49); DELTA1-piperideine-2-carboxylate/DELTA1-pyrroline-2-carboxylate reductase (NADH) (EC 1.5.1.B5): L-proline + NAD+ = 1-pyrroline-2-carboxylate + NADH + H+
   note: NADP+ (see R01249); natural substrates
   ids: KEGG R01246; MetaCyc PYRROLINE-2-CARBOXYLATE-REDUCTASE-RXN_WOP; SABIO-RK 1467; BRENDA BR36888_WOP
- trans-L-3-hydroxyproline dehydratase (EC 4.2.1.77) [Homo sapiens L3HYPDH; Mus musculus L3hypdh]: trans-3-hydroxy-L-proline = 1-pyrroline 2-carboxylate + H2O
   note: two-step reaction   2,3-Dehydroproline is an intermediate; natural substrates
   ids: KEGG R04374; MetaCyc TRANS-L-3-HYDROXYPROLINE-DEHYDRATASE-RXN; SABIO-RK 4070; BRENDA BR454
Gene names in square brackets are Swiss-Prot proteins with that EC number.

Pathway: trans-3-hydroxy-L-proline degradation (MetaCyc pathway; reactions matched in BKMS-react)